4-hydroxyphenylpyruvate 3-dimethylallyltransferase
EC 2.5.1.111
Class: Transferases > Transferring alkyl or aryl groups, other than methyl groups > Transferring alkyl or aryl groups, other than methyl groups (only sub-subclass identified to date)
Systematic name: prenyl-diphosphate:3-(4-hydroxyphenyl)pyruvate 3'-prenyltransferase
Also called: CloQ; 4HPP dimethylallyltransferase; NovQ; dimethylallyl diphosphate:4-hydroxyphenylpyruvate 3-dimethylallyltransferase

Reaction
* prenyl diphosphate + 3-(4-hydroxyphenyl)pyruvate = diphosphate + 3-(4-hydroxy-3-prenylphenyl)pyruvate

Reactions in KEGG
* 3-(4-Hydroxyphenyl)pyruvate + Dimethylallyl diphosphate <=> 3-Dimethylallyl-4-hydroxyphenylpyruvate + Diphosphate (R06757)

Substrates
* prenyl diphosphate; 3-(4-hydroxyphenyl)pyruvate

Products
* diphosphate; 3-(4-hydroxy-3-prenylphenyl)pyruvate

Pathways
* Novobiocin biosynthesis (map00401)
* Biosynthesis of secondary metabolites (map01110)

Comment
* The enzyme's product feeds into the biosynthesis of the aminocoumarin antibiotics clorobiocin and novobiocin [1].

Orthologs
* 4-hydroxyphenylpyruvate 3-dimethylallyltransferase (novQ, cloQ, K12707)

History
* EC 2.5.1.111 created 2013

References
* Pojer F et al. CloQ, a prenyltransferase involved in clorobiocin biosynthesis. Proc Natl Acad Sci U S A 100:2316-21 (2003) PMID:12618544
* Keller S et al. Crystallization and preliminary X-ray analysis of the aromatic prenyltransferase  CloQ from the clorobiocin biosynthetic cluster of Streptomyces roseochromogenes. Acta Crystallogr Sect F Struct Biol Cryst Commun 62:1153-5 (2006) PMID:17077503
* Metzger U et al. Structure and mechanism of the magnesium-independent aromatic prenyltransferase CloQ from the clorobiocin biosynthetic pathway. J Mol Biol 404:611-26 (2010) PMID:20946900
* Ozaki T et al. NovQ is a prenyltransferase capable of catalyzing the addition of a dimethylallyl group to both phenylpropanoids and flavonoids. J Antibiot (Tokyo) 62:385-92 (2009) PMID:19557032
